Reaction: L-dehydroascorbic acid (MNXM1108062) + 14-hydroxy-E4-neuroprostane (MNXM734292) + H2O (WATER) = 2 H(+) (MNXM1) + 14-hydroperoxy-H4-neuroprostane (MNXM727636) + L-ascorbate (MNXM727871)
Mass and charge balanced.

The same reaction in each source database:
- BiGG: H2O H2O + Dehydroascorbate + 14-hydroxy-E4-neuroprostane = L-Ascorbate + 14-hydroperoxy-H4-neuroprostane

Names: RE2872

Source identifiers: BiGG RE2872C
MetaNetX MNXR138774
